farnesylthiosalicylic acid
Homo sapiens, Comparative Toxicogenomics Database, MeSH C093323

Farnesylthiosalicylic acid results in decreased expression of protein:
- BIRC5, CCND1, E2F1, HRAS (PMID 16780807)

Farnesylthiosalicylic acid results in decreased phosphorylation of protein:
- AKT1, CDK1, RB1 (PMID 16780807)

Interactions in context:
- farnesylthiosalicylic acid inhibits the reaction [Lipopolysaccharides results in increased secretion of MMP1 protein] (PMID 18625914)

Effects on cell and tissue processes:
- farnesylthiosalicylic acid affects cell population proliferation, in Hep G2 Cells (PMID 21504204)
- farnesylthiosalicylic acid affects cell population proliferation, in Hepatocytes, Cell Line, Tumor (PMID 21504204)
